Harnessing Hippo in the heart: Hippo/YAP1 signaling and applications to heart regeneration and rejuvenation
Harnessing Hippo in the heart: Hippo/YAP1 signaling and applications to heart regeneration and rejuvenation. Zhiqiang Lin, et al. Stem Cell Res. ;13(0):571-581. PMC4223001, F1

YAP activity is regulated by phosphorylation, subcellular localization, and degradation. Membrane receptors receive intracellular cues and relay them to the sub-membrane compartment. At adherens junctions (I), E-cadherin transduces cell-cell contact information via α/β-catenin. Under conditions of high cell density, α-catenin forms a complex with phosphorylated YAP and 14-3-3 proteins, thereby sequestering YAP. Growth factor signaling through GPCRs (II) inhibit LATS phosphorylation of YAP through a mechanisms involving Rho GTPases and actin polymerization. The classic Hippos kinase cascade (III), containing the kinases MST1/2 (mammalian Hippo ortholog) and LATS1/2 (mammalian Warts), phosphorylates YAP to restrain its nuclear localization and transcriptional activity. The Hippo kinase cascade is regulated by NF2 through uncharacterized upstream receptors. LATS also phosphorylates AMOT, a YAP binding protein. Phosphorylated AMOT dissociates from F-actin and brings bound YAP into the cytoplasm, where the complex is degraded by the ubiquitin proteosome system via interaction with AIP4. YAP is also phosphorylated by YES/SRC (IV), under the control of uncharacterized upstream receptors. YAP is a transcriptional co-activator, and its nuclear entry is promoted by dephosphorylation by PP2A. Nuclear YAP promotes mitogenic and anti-apoptotic gene transcription, canonically through interaction with TEAD transcription factors. YAP also enhances Wnt/β-catenin signaling through physical interactions with β-catenin. YAP transcriptional activity is terminated by phosphorylation by a nuclear kinase, possibly LATS1/2, leading to 14-3-3 protein binding and nuclear export.

Automatic matches of the figure's words to Homo sapiens gene names (unchecked): LPA, RHO, CTNNB1, AMOT, NF2, SRC
Automatic matches of the figure's words to Mus musculus gene names (unchecked): Lat, Rho, Ctnnb1, Amot, Nf2, Src
